VAMP2 (vesicle-associated membrane protein 2 (synaptobrevin 2))
Signalling relations curated in SPIKE. Organism: Homo sapiens.

Upstream: ATM regulates (effect not stated) VAMP2 by phosphorylation [Matsuoka 2007, PMID 17525332]
Interacts with: PRKD3 [PMID 17196367]; SNAP23 (IP) [PMID 16189514]; RABAC1 (IP) [PMID 16189514]; CPLX1 (IP) [PMID 16189514]; VAPB (IP) [PMID 16189514]; VAPA (IP) [PMID 16189514]; STX11 (IP) [PMID 16189514]; STXBP2 (IP) [PMID 16189514]